HES1 (SGD:S000005763)
Organism: Saccharomyces cerevisiae S288C
Type: Gene Ontology causal activity model

Annotated activities:
- HES1 has lipid binding [direct assay: PMID 20008566]
- HES1 acts in exocytosis [genetic interaction: PMID 17004323]
- HES1 acts in maintenance of cell polarity [genetic interaction: PMID 17004323]
- HES1 acts in sterol transport [genetic interaction: PMID 16585271]
- HES1 acts in endocytosis [genetic interaction: PMID 15173322]
- HES1 acts in piecemeal microautophagy of the nucleus [genetic interaction: PMID 15367582]
- HES1 has oxysterol binding [direct assay: PMID 16408938]
- HES1 has sterol transfer activity [direct assay: PMID 20008566]
Other statements:
- HES1 (located in cellular bud neck) [high throughput direct assay: PMID 26928762]
- HES1 (located in fungal-type vacuole membrane) [high throughput direct assay: PMID 26928762]